GSTP1: innate immunity interactions
Curated in InnateDB. Organism: Homo sapiens.

- IL7R interacts with GSTP1 (physical association). anti bait coimmunoprecipitation, CD4-positive helper T cell, PMID 20167604
- ISG15 interacts with GSTP1 (physical association). affinity chromatography technology, PMID 16009940; unspecified method, epithelial cell, cervical cancer cell line, PMID 16009940